EC 6.5.1.5: RNA 3'-terminal-phosphate cyclase (GTP) (BRENDA)

Sato, A.; Soga, T.; Igarashi, K.; Takesue, K.; Tomita, M.; Kanai, A. GTP-dependent RNA 3'-terminal phosphate cyclase from the hyperthermophilic archaeon Pyrococcus furiosus (2011), Genes Cells, 16, 1190-1199.
Organisms: Pyrococcus furiosus
Protein: rtc (Q8U0N7)
Natural substrates and products: GTP + RNA 3'-terminal-phosphate -> GMP + diphosphate + RNA terminal-2',3'-cyclic-phosphate (the enzyme may contribute to GTP-dependent RNA ligation activity through the 2'-5' RNA ligase)
Substrates and products: GTP + RNA 3'-terminal-phosphate -> GMP + diphosphate + RNA terminal-2',3'-cyclic-phosphate (the enzyme utilizes GTP approximately 10times more effectively than ATP. UTP and CTP have no effect on activity. Oligoribonucleotide substrates of different lengths (4-, 8- and 12-mers) are tested, the 4-mer is the most efficient substrate)
Metals and ions: Mg2+ (activation, Mn2+ can substitute for Mg2+); Mn2+ (activation, Mn2+ can substitute for Mg2+)
Inhibitors (-): GMP
Function: physiological function (the enzyme may contribute to GTP-dependent RNA ligation activity through the 2'-5' RNA ligase)
Subunits: x * 37000, SDS-PAGE
Molecular weight: 37000 Da (x * 37000, SDS-PAGE)
pH optimum: 8 (assay at)
Temperature range: 22-95 °C (similar activity in the range 22°C-75°C, much higher activity at 95°C)
Cloning: overexpression of the recombinant C-terminal His-tagged protein in the Escherichia coli strain BL21(DE3)pLysS
Names used: Pf-Rtc; PF1549